MNXR191354: R09089

Reaction: cathinone (MNXM3559) = 1-phenyl-1,2-propanedione (MNXM4241)
Not balanced or not checked.
Compounds:
- cathinone (MNXM3559; chebi:4110), C9H11NO, charge 0, SMILES C[C@H](N)C(=O)C1=CC=CC=C1
- 1-phenyl-1,2-propanedione (MNXM4241; chebi:63552), C9H8O2, charge 0, SMILES CC(=O)C(=O)C1=CC=CC=C1
EC numbers: 2.6.1.-

The same reaction in each source database:
- KEGG R09089: Pyruvophenone <=> Cathinone
- ModelSEED rxn15956 (R09089): Pyruvophenone = Cathinone
